Kinetic measurements of one enzymatic reaction
Oryctolagus cuniculus: enzyme, SLC7A5 (Q7YQK4), SLC3A2 (Q7YQK3). Source: Site-directed mutagenesis of rabbit LAT1 at amino acids 219 and 234 (PMID 12614332).
  - forward direction; tissue brain
  - forward direction; tissue brain; rate law Michaelis-Menten clearance; recombinant; pH 7.5, 22 °C; concentration(Phenylalanine) 0 to 0.0015 M, Km(Phenylalanine) 2.7e-05 ± 6e-06 M
Oryctolagus cuniculus: enzyme, SLC7A5 (Q7YQK4), SLC3A2 (Q7YQK3). Source: Site-directed mutagenesis of cysteine residues of large neutral amino acid transporter LAT1 (PMID 16125134).
  - forward direction; tissue brain; rate law Michaelis-Menten clearance; recombinant; pH 7.5, 22 °C; Km(Phenylalanine) 1.98e-05 ± 3.2e-06 M, concentration(Phenylalanine) 0 to 0.00075 M
  - forward direction; tissue brain
  - forward direction; tissue brain; inhibited by Mercuric chloride; rate law Inhibition; recombinant; pH 7.5, 23 °C; Ki(Phenylalanine) 5.6e-07 ± 1.1e-07 M, concentration(Mercuric chloride) 0 to 2.7e-05 M
  - forward direction; tissue brain; inhibited by Mercuric chloride

Reaction: Phenylalanine <-> Phenylalanine (SABIO-RK)